# TTYH3
Type: protein
Organism: Homo sapiens
Identifier: Q9C0H2
Protein name: Protein tweety homolog 3

Curated causal relations that act on it:
- NEDD4L (E3 ubiquitin-protein ligase NEDD4-like) destabilizes TTYH3 by polyubiquitination.
  Evidence (PMID 18577513; Homo sapiens, HEK-293 cell): Our data indicate that Nedd4-2 binds to two family members, TTYH2 and TTYH3, which contain consensus PY ((L/P)PXY) binding sites for HECT type E3 ubiquitin ligases, but not to TTYH1, which lacks this motif. Consistently, Nedd4-2 ubiquitinates both TTYH2 and TTYH3. Importantly, we have shown that endogenous TTYH2 and Nedd4-2 are binding partners and demonstrated that the TTYH2 PY motif is essential for these interactions. We have also shown that Nedd4-2-mediated ubiquitination of TTYH2 is a critical regulator of cell surface and total cellular levels of this protein.